Relations of Homo sapiens GAK in PhosphoSitePlus, through Pathway Commons

GAK controls phosphorylation of TP63 [PMID 29559659].
GAK has its phosphorylation controlled by SRC [PMID 28135906].